MNXR129701: L-gulonate 3-dehydrogenase

Reaction: NADH (MNXM10) + 2,3-dioxo-L-gulonate (MNXM741619) = 2-Ketogulonate (MNXM165958) + NAD(+) (MNXM8)
Not balanced or not checked.
Compounds:
- NADH (MNXM10; chebi:57945), C21H27N7O14P2, charge -2, SMILES NC(=O)C1=CN([C@@H]2O[C@H](COP(=O)([O-])OP(=O)([O-])OC[C@H]3O[C@@H](N4C=NC5=C4N=CN=C5N)[C@H](O)[C@@H]3O)[C@@H](O)[C@H]2O)C=CC1
- 2,3-dioxo-L-gulonate (MNXM741619; chebi:57441), C6H7O7, charge -1, SMILES O=C([O-])C(=O)C(=O)[C@H](O)[C@@H](O)CO
- 2-Ketogulonate (MNXM165958; sabiorkM:25319)
- NAD(+) (MNXM8; chebi:57540), C21H26N7O14P2, charge -1, SMILES NC(=O)C1=CC=C[N+]([C@@H]2O[C@H](COP(=O)([O-])OP(=O)([O-])OC[C@H]3O[C@@H](N4C=NC5=C4N=CN=C5N)[C@H](O)[C@@H]3O)[C@@H](O)[C@H]2O)=C1
EC numbers: 1.1.1.45 (L-gulonate 3-dehydrogenase)

The same reaction in each source database:
- SABIO-RK 10418: NADH + H+ + 2,3-Diketogulonate = NAD+ + 2-Ketogulonate
